Curated chemical-gene interactions, Comparative Toxicogenomics Database (part 3 of 5)
Organism: Rattus norvegicus

- [Cisplatin results in increased detection of oxidative stress] which results in increased abundance of the compound, in Testis (PMID 36122812)
- [Cisplatin results in increased detection of oxidative stress] which results in increased abundance of the compound, in Liver (PMID 36270770)
- coenzyme Q10 inhibits the reaction [[lead acetate results in increased detection of oxidative stress] which results in increased abundance of the compound], in Kidney (PMID 32116774)
- Curcumin inhibits the reaction [[Rotenone affects detection of oxidative stress] which results in increased abundance of the compound], in Brain (PMID 34042043)
- [Doxorubicin results in increased detection of oxidative stress] which results in increased abundance of the compound, in Heart (PMID 34635025)
- [Fenitrothion results in increased detection of oxidative stress] which results in increased abundance of the compound, in Fetus, Liver (PMID 33439051)
- ferulic acid inhibits the reaction [[Cisplatin results in increased detection of oxidative stress] which results in increased abundance of the compound], in Liver (PMID 36270770)
- Glyburide promotes the reaction [[Isoproterenol results in increased detection of oxidative stress] which results in increased abundance of the compound], in Heart (PMID 35305975)
- Grape Seed Proanthocyanidins inhibits the reaction [[[Cadmium Chloride results in increased abundance of Cadmium] which results in increased detection of oxidative stress] which results in increased abundance of the compound], in Erythrocytes, Membranes (PMID 26089033)
- [Isoproterenol affects detection of oxidative stress] which results in increased abundance of the compound, in Myocardium (PMID 37806379)
- [Isoproterenol results in increased detection of oxidative stress] which results in increased abundance of the compound, in Heart (PMID 35305975, 36593721)
- [lead acetate results in increased detection of oxidative stress] which results in increased abundance of the compound, in Kidney (PMID 32116774)
- [lead acetate results in increased detection of oxidative stress] which results in increased abundance of the compound, in Cerebral Cortex (PMID 32208856)
- [[lead chloride co-treated with Cadmium Chloride co-treated with Mercuric Chloride co-treated with sodium arsenite] results in increased detection of oxidative stress] which results in increased abundance of the compound, in Cerebral Cortex (PMID 36646412)
- [[lead chloride co-treated with Cadmium Chloride co-treated with Mercuric Chloride co-treated with sodium arsenite] results in increased detection of oxidative stress] which results in increased abundance of the compound, in Cerebellum (PMID 36646412)
- Linseed Oil inhibits the reaction [[Streptozocin results in increased detection of oxidative stress] which results in increased abundance of the compound], in Brain (PMID 25669659)
- [lipopolysaccharide, Escherichia coli O111 B4 results in increased detection of oxidative stress] which results in increased abundance of the compound, in Mesencephalon (PMID 34624533)
- [Mercuric Chloride results in increased detection of oxidative stress] which results in increased abundance of the compound, in Testis (PMID 33460233)
- [Methotrexate results in increased detection of oxidative stress] which results in increased abundance of the compound, in Ovary (PMID 37866152)
- [Pentylenetetrazole results in increased detection of oxidative stress] which results in increased abundance of the compound, in Brain (PMID 35833322)
- [Pentylenetetrazole results in increased detection of oxidative stress] which results in increased abundance of the compound, in Hippocampus (PMID 34266355)
- pinostrobin inhibits the reaction [[Methotrexate results in increased detection of oxidative stress] which results in increased abundance of the compound], in Ovary (PMID 37866152)
- protocatechuic acid inhibits the reaction [[Cadmium Chloride results in increased detection of oxidative stress] which results in increased abundance of the compound], in Cerebral Cortex (PMID 32392679)
- protocatechuic acid inhibits the reaction [[Isoproterenol results in increased detection of oxidative stress] which results in increased abundance of the compound], in Heart (PMID 36593721)
- punicalagin inhibits the reaction [[Isoproterenol results in increased detection of oxidative stress] which results in increased abundance of the compound], in Myocardium (PMID 37806379)
- pyrvinium inhibits the reaction [Glyburide promotes the reaction [[Isoproterenol results in increased detection of oxidative stress] which results in increased abundance of the compound]], in Heart (PMID 35305975)
- pyrvinium inhibits the reaction [[Isoproterenol results in increased detection of oxidative stress] which results in increased abundance of the compound], in Heart (PMID 35305975)
- Quercetin inhibits the reaction [[Fenitrothion results in increased detection of oxidative stress] which results in increased abundance of the compound], in Fetus, Liver (PMID 33439051)
- [[Reserpine results in increased detection of oxidative stress] which affects nitric oxide metabolic process] which results in increased abundance of the compound, in Cerebral Cortex (PMID 28212939)
- [[Reserpine results in increased detection of oxidative stress] which affects nitric oxide metabolic process] which results in increased abundance of the compound, in Hippocampus (PMID 28212939)
- Rivaroxaban inhibits the reaction [[Cisplatin results in increased detection of oxidative stress] which results in increased abundance of the compound], in Testis (PMID 36122812)
- [Rotenone affects detection of oxidative stress] which results in increased abundance of the compound, in Brain (PMID 34042043)
- royal jelly inhibits the reaction [[[Cadmium Chloride results in increased abundance of Cadmium] which results in increased detection of oxidative stress] which results in increased abundance of the compound], in Serum (PMID 29527696)
- [Sodium Glutamate results in increased detection of oxidative stress] which results in increased abundance of the compound, in Liver (PMID 34560825)
- [Sodium Glutamate results in increased detection of oxidative stress] which results in increased abundance of the compound, in Hepatocytes (PMID 34560825)
- [Sodium Glutamate results in increased detection of oxidative stress] which results in increased abundance of the compound, in Heart (PMID 34560825)
- [Sodium Glutamate results in increased detection of oxidative stress] which results in increased abundance of the compound, in Myocytes, Cardiac (PMID 34560825)
- Sodium Selenite inhibits the reaction [[[lead chloride co-treated with Cadmium Chloride co-treated with Mercuric Chloride co-treated with sodium arsenite] results in increased detection of oxidative stress] which results in increased abundance of the compound], in Cerebellum (PMID 36646412)
- [Streptozocin results in increased detection of oxidative stress] which results in increased abundance of the compound, in Brain (PMID 25669659)
- [Streptozocin results in increased detection of oxidative stress] which results in increased abundance of the compound, in Heart (PMID 32812462)
- [Thioacetamide results in increased detection of oxidative stress] which results in increased abundance of the compound, in Liver (PMID 32840391)
- Topiramate inhibits the reaction [[Pentylenetetrazole results in increased detection of oxidative stress] which results in increased abundance of the compound], in Hippocampus (PMID 34266355)
- vinpocetine inhibits the reaction [[Thioacetamide results in increased detection of oxidative stress] which results in increased abundance of the compound], in Liver (PMID 32840391)
- Vitamin U inhibits the reaction [[Pentylenetetrazole results in increased detection of oxidative stress] which results in increased abundance of the compound], in Brain (PMID 35833322)
- [zinc chloride co-treated with Sodium Selenite] inhibits the reaction [[[lead chloride co-treated with Cadmium Chloride co-treated with Mercuric Chloride co-treated with sodium arsenite] results in increased detection of oxidative stress] which results in increased abundance of the compound], in Cerebral Cortex (PMID 36646412)
- [zinc chloride co-treated with Sodium Selenite] inhibits the reaction [[[lead chloride co-treated with Cadmium Chloride co-treated with Mercuric Chloride co-treated with sodium arsenite] results in increased detection of oxidative stress] which results in increased abundance of the compound], in Cerebellum (PMID 36646412)
- ZM 241385 inhibits the reaction [[Rotenone affects detection of oxidative stress] which results in increased abundance of the compound], in Brain (PMID 34042043)
- the compound results in decreased electron transport chain, in Liver, Cell Line, Tumor, Mitochondria (PMID 9828209)
- [Air Pollutants, Occupational affects hydrogen peroxide metabolic process] which results in increased abundance of the compound, in Heart (PMID 35598716)
- [bisphenol F results in increased inflammatory response] which results in increased abundance of the compound, in Testis (PMID 37601897)
- [imidacloprid results in increased inflammatory response] which results in increased abundance of the compound, in Brain (PMID 37648049)
- 6-methoxytryptoline inhibits the reaction [the compound results in increased membrane lipid catabolic process], in Retina, Cells (PMID 10496149)
- Melatonin inhibits the reaction [the compound results in increased membrane lipid catabolic process], in Retina, Cells (PMID 10496149)
- N-acetylserotonin inhibits the reaction [the compound results in increased membrane lipid catabolic process], in Retina, Cells (PMID 10496149)
- the compound results in increased membrane lipid catabolic process, in Retina, Cells (PMID 10496149)
- Vitamin E inhibits the reaction [the compound results in increased membrane lipid catabolic process], in Retina, Cells (PMID 10496149)
- Vitamin E promotes the reaction [6-methoxytryptoline inhibits the reaction [the compound results in increased membrane lipid catabolic process]], in Retina, Cells (PMID 10496149)
- Vitamin E promotes the reaction [Melatonin inhibits the reaction [the compound results in increased membrane lipid catabolic process]], in Retina, Cells (PMID 10496149)
- Vitamin E promotes the reaction [N-acetylserotonin inhibits the reaction [the compound results in increased membrane lipid catabolic process]], in Retina, Cells (PMID 10496149)
- [Enzyme Inhibitors results in decreased abundance of the compound] inhibits the reaction [IL1B protein results in decreased mitochondrial electron transport, cytochrome c to oxygen], in Islets of Langerhans, Cells, Cultured (PMID 24425765)
- [Oxygen deficiency results in increased negative regulation of nitric oxide biosynthetic process] which results in decreased abundance of the compound, in Myoblasts, Cardiac, Cell Line (PMID 28983604)
- sanggenone C inhibits the reaction [[Oxygen deficiency results in increased negative regulation of nitric oxide biosynthetic process] which results in decreased abundance of the compound], in Myoblasts, Cardiac, Cell Line (PMID 28983604)
- the compound deficiency inhibits the reaction [geraniol results in increased negative regulation of response to ethanol], in Stomach (PMID 24337826)
- [Aluminum Chloride affects nitric oxide biosynthetic process] which results in increased abundance of the compound, in Hippocampus (PMID 31860774)
- [[barium chloride results in increased abundance of Barium] which affects nitric oxide biosynthetic process] which results in increased abundance of the compound, in Heart (PMID 31407482)
- [[barium chloride results in increased abundance of Barium] which affects nitric oxide biosynthetic process] which results in increased abundance of the compound, in Lung (PMID 31407482)
- Curcumin inhibits the reaction [[decamethrin affects nitric oxide biosynthetic process] which results in increased abundance of the compound], in Kidney (PMID 31454128)
- [decamethrin affects nitric oxide biosynthetic process] which results in increased abundance of the compound, in Kidney (PMID 31454128)
- neferine inhibits the reaction [[Aluminum Chloride affects nitric oxide biosynthetic process] which results in increased abundance of the compound], in Hippocampus (PMID 31860774)
- [Sitagliptin Phosphate co-treated with Curcumin] inhibits the reaction [[decamethrin affects nitric oxide biosynthetic process] which results in increased abundance of the compound], in Kidney (PMID 31454128)
- Sitagliptin Phosphate inhibits the reaction [[decamethrin affects nitric oxide biosynthetic process] which results in increased abundance of the compound], in Kidney (PMID 31454128)
- 1,1-dimethylbutyl-1-deoxy-Delta(9)-THC inhibits the reaction [[lipopolysaccharide, E coli O55-B5 affects nitric oxide metabolic process] which results in increased abundance of the compound], in Brain, Neuroglia, Cell Line, Transformed (PMID 30529211)
- 2-chloro-5-nitrobenzanilide inhibits the reaction [caryophyllene inhibits the reaction [[lipopolysaccharide, E coli O55-B5 affects nitric oxide metabolic process] which results in increased abundance of the compound]], in Brain, Neuroglia, Cell Line, Transformed (PMID 30529211)
- 3-(indol-3-yl)propionic acid inhibits the reaction [[Chlorpyrifos affects nitric oxide metabolic process] which results in increased abundance of the compound], in Hypothalamus (PMID 34678318)
- 3-(indol-3-yl)propionic acid inhibits the reaction [[Chlorpyrifos affects nitric oxide metabolic process] which results in increased abundance of the compound], in Epididymis (PMID 34678318)
- 3-(indol-3-yl)propionic acid inhibits the reaction [[Chlorpyrifos affects nitric oxide metabolic process] which results in increased abundance of the compound], in Testis (PMID 34678318)
- 3-(indol-3-yl)propionic acid inhibits the reaction [[Epirubicin affects nitric oxide metabolic process] which results in increased abundance of the compound], in Hypothalamus (PMID 36822302)
- 3-(indol-3-yl)propionic acid inhibits the reaction [[Epirubicin affects nitric oxide metabolic process] which results in increased abundance of the compound], in Ovary (PMID 36822302)
- 3-(indol-3-yl)propionic acid inhibits the reaction [[Epirubicin affects nitric oxide metabolic process] which results in increased abundance of the compound], in Uterus (PMID 36822302)
- [6-hydroxy-5-((p- sulfophenyl)azo)-2-naphthalenesulfonic acid disodium salt affects nitric oxide metabolic process] which results in decreased abundance of the compound, in Mammary Glands, Animal (PMID 39197506)
- [[6-hydroxy-5-((p- sulfophenyl)azo)-2-naphthalenesulfonic acid disodium salt co-treated with Methylnitrosourea] affects nitric oxide metabolic process] which results in increased abundance of the compound, in Mammary Glands, Animal (PMID 39197506)
- [6-hydroxy-5-((p- sulfophenyl)azo)-2-naphthalenesulfonic acid disodium salt results in increased nitric oxide metabolic process] which results in increased abundance of the compound, in Serum (PMID 30280050)
- [9,10-Dimethyl-1,2-benzanthracene affects nitric oxide metabolic process] which results in increased abundance of the compound, in Serum (PMID 33063951)
- [9,10-Dimethyl-1,2-benzanthracene affects nitric oxide metabolic process] which results in increased abundance of the compound, in Liver (PMID 32623939, 33063951)
- [Acetaminophen affects nitric oxide metabolic process] which results in increased abundance of the compound, in Liver (PMID 32909844, 33350580)
- [Acetaminophen results in increased nitric oxide metabolic process] which results in increased abundance of the compound, in Liver (PMID 33882750)
- Acetylcysteine inhibits the reaction [[bisphenol A affects nitric oxide metabolic process] which results in increased abundance of the compound], in Kidney (PMID 30641872)
- Acetylcysteine inhibits the reaction [[bisphenol A affects nitric oxide metabolic process] which results in increased abundance of the compound], in Liver (PMID 30641872)
- Acetylcysteine inhibits the reaction [[Chlorpyrifos affects nitric oxide metabolic process] which results in increased abundance of the compound], in Serum (PMID 34425170)
- Acetylcysteine inhibits the reaction [[chlorpyrifos-methyl affects nitric oxide metabolic process] which results in increased abundance of the compound], in Serum (PMID 34425170)
- Acetylcysteine inhibits the reaction [[lipopolysaccharide, E coli O55-B5 affects nitric oxide metabolic process] which results in increased abundance of the compound], in Brain, Neuroglia, Cell Line, Transformed (PMID 30529211)
- [Air Pollutants, Occupational affects nitric oxide metabolic process] which results in increased abundance of the compound, in Heart (PMID 35598716)
- [[Air Pollutants results in increased abundance of Particulate Matter] which affects nitric oxide metabolic process] which results in increased abundance of the compound, in Neuroglia, Cells, Cultured (PMID 32004873)
- allicin inhibits the reaction [[Cyclosporine affects nitric oxide metabolic process] which results in decreased abundance of the compound], in Kidney (PMID 27596067)
- [Allura Red AC Dye results in increased nitric oxide metabolic process] which results in increased abundance of the compound, in Serum (PMID 30280050)
- alpha-pinene inhibits the reaction [[amyloid beta-protein (1-42) affects nitric oxide metabolic process] which results in increased abundance of the compound], in Hippocampus (PMID 35174932)
- [amyloid beta-protein (1-42) affects nitric oxide metabolic process] which results in increased abundance of the compound, in Hippocampus (PMID 34111468, 35174932)
- andrographolide inhibits the reaction [[Lipopolysaccharides results in increased nitric oxide metabolic process] which results in increased abundance of the compound], in Aorta (PMID 38229310)
- Apigenin inhibits the reaction [[[Arsenic Trioxide results in increased abundance of Arsenic] which affects nitric oxide metabolic process] which results in increased abundance of the compound], in PC12 Cells (PMID 37730986)
- apple polyphenol extract inhibits the reaction [[Ethanol affects nitric oxide metabolic process] which results in increased abundance of the compound], in Hippocampus (PMID 32360496)
- [Arsenic affects nitric oxide metabolic process] which results in increased abundance of the compound, in Liver (PMID 25062976)
- [Arsenic Trioxide affects nitric oxide metabolic process] which results in increased abundance of the compound, in Fetus, Cerebrum (PMID 31258454)
- [[Arsenic Trioxide results in increased abundance of Arsenic] which affects nitric oxide metabolic process] which results in increased abundance of the compound, in PC12 Cells (PMID 37730986)
- astaxanthine inhibits the reaction [[thiacloprid affects nitric oxide metabolic process] which results in increased abundance of the compound], in Liver (PMID 34564187)
- astaxanthine inhibits the reaction [[thiacloprid affects nitric oxide metabolic process] which results in increased abundance of the compound], in Spleen (PMID 34564187)
- astaxanthine inhibits the reaction [[thiacloprid affects nitric oxide metabolic process] which results in increased abundance of the compound], in Thymus Gland (PMID 34564187)
- astragaloside A inhibits the reaction [[bisphenol A affects nitric oxide metabolic process] which results in increased abundance of the compound], in Prefrontal Cortex (PMID 34434659)
- astragaloside A inhibits the reaction [[bisphenol A affects nitric oxide metabolic process] which results in increased abundance of the compound], in Hippocampus (PMID 34434659)
- astragaloside A inhibits the reaction [[bisphenol A affects nitric oxide metabolic process] which results in increased abundance of the compound], in Corpus Striatum (PMID 34434659)
- Atorvastatin inhibits the reaction [[Dietary Fats affects nitric oxide metabolic process] which results in increased abundance of the compound], in Liver (PMID 32048413)
- Atropine inhibits the reaction [[Dichlorvos affects nitric oxide metabolic process] which results in increased abundance of the compound], in Liver (PMID 39733793)
- baicalin inhibits the reaction [[Streptozocin affects nitric oxide metabolic process] which results in increased abundance of the compound], in Skin (PMID 34414639)
- Bee Venoms inhibits the reaction [[methylmercuric chloride affects nitric oxide metabolic process] which results in increased abundance of the compound], in Cerebellum (PMID 34062221)
- [bisphenol A affects nitric oxide metabolic process] which results in decreased abundance of the compound, in Brain (PMID 32810514)
- [bisphenol A affects nitric oxide metabolic process] which results in decreased abundance of the compound, in Eye (PMID 32172062)
- [bisphenol A affects nitric oxide metabolic process] which results in increased abundance of the compound, in Prefrontal Cortex (PMID 34434659)
- [bisphenol A affects nitric oxide metabolic process] which results in increased abundance of the compound, in Hippocampus (PMID 34434659)
- [bisphenol A affects nitric oxide metabolic process] which results in increased abundance of the compound, in Corpus Striatum (PMID 34434659)
- [bisphenol A affects nitric oxide metabolic process] which results in increased abundance of the compound, in Kidney (PMID 30641872)
- [bisphenol A affects nitric oxide metabolic process] which results in increased abundance of the compound, in Liver (PMID 30641872)
- [[bisphenol A co-treated with Dietary Fats] results in increased nitric oxide metabolic process] which results in decreased abundance of the compound, in Urine (PMID 31489946)
- [[bisphenol A co-treated with NG-Nitroarginine Methyl Ester] affects nitric oxide metabolic process] which results in decreased abundance of the compound, in Brain (PMID 32810514)
- [[bisphenol A co-treated with NG-Nitroarginine Methyl Ester] affects nitric oxide metabolic process] which results in decreased abundance of the compound, in Eye (PMID 32172062)
- bisphenol A diglycidyl ether inhibits the reaction [mangiferin inhibits the reaction [[Methotrexate affects nitric oxide metabolic process] which results in increased abundance of the compound]], in Serum (PMID 36249937)
- bisphenol A promotes the reaction [[NG-Nitroarginine Methyl Ester affects nitric oxide metabolic process] which results in decreased abundance of the compound], in Plasma (PMID 34797181)
- [bisphenol A results in increased nitric oxide metabolic process] which results in decreased abundance of the compound, in Urine (PMID 31489946)
- [[bisphenol F co-treated with bisphenol S co-treated with bisphenol B] affects nitric oxide metabolic process] which results in decreased abundance of the compound, in Corpus Striatum (PMID 39577800)
- [[bisphenol F co-treated with bisphenol S co-treated with bisphenol B co-treated with NG-Nitroarginine Methyl Ester] affects nitric oxide metabolic process] which results in decreased abundance of the compound, in Corpus Striatum (PMID 39577800)
- [[boldenone undecylenate results in increased abundance of boldenone] which affects nitric oxide metabolic process] which results in increased abundance of the compound, in Prefrontal Cortex (PMID 34719837)
- [[Cadmium Chloride results in increased abundance of Cadmium] which affects nitric oxide metabolic process] which results in increased abundance of the compound, in Liver (PMID 31639282)
- [[Cadmium Chloride results in increased abundance of Cadmium] which affects nitric oxide metabolic process] which results in increased abundance of the compound, in Kidney (PMID 31639282)
- [[Cadmium Chloride results in increased abundance of Cadmium] which affects nitric oxide metabolic process] which results in increased abundance of the compound, in Plasma (PMID 26089033)
- [Caffeine affects nitric oxide metabolic process] which results in decreased abundance of the compound, in Kidney (PMID 37865952)
- candesartan cilexetil inhibits the reaction [[Methamphetamine affects nitric oxide metabolic process] which results in increased abundance of the compound], in Brain (PMID 33421459)
- [carbendazim affects nitric oxide metabolic process] which results in increased abundance of the compound, in Liver (PMID 27268782)
- [carbendazim affects nitric oxide metabolic process] which results in increased abundance of the compound, in Kidney (PMID 27268782)
- [carbendazim affects nitric oxide metabolic process] which results in increased abundance of the compound, in Spleen (PMID 27268782)
- [Carbon Tetrachloride affects nitric oxide metabolic process] which results in increased abundance of the compound, in Liver (PMID 29233029)
- caryophyllene inhibits the reaction [[lipopolysaccharide, E coli O55-B5 affects nitric oxide metabolic process] which results in increased abundance of the compound], in Brain, Neuroglia, Cell Line, Transformed (PMID 30529211)
- [Chlorophyll A affects nitric oxide metabolic process] which results in decreased abundance of the compound, in Macrophages (PMID 30096597)
- [Chlorophyll A affects nitric oxide metabolic process] which results in increased abundance of the compound, in Serum (PMID 30096597)
- [Chlorpyrifos affects nitric oxide metabolic process] which results in increased abundance of the compound, in Brain (PMID 32006337)
- [Chlorpyrifos affects nitric oxide metabolic process] which results in increased abundance of the compound, in Hypothalamus (PMID 34678318)
- [Chlorpyrifos affects nitric oxide metabolic process] which results in increased abundance of the compound, in Epididymis (PMID 34678318)
- [Chlorpyrifos affects nitric oxide metabolic process] which results in increased abundance of the compound, in Testis (PMID 34678318)
- [Chlorpyrifos affects nitric oxide metabolic process] which results in increased abundance of the compound, in Serum (PMID 34425170, 39419344)
- [Chlorpyrifos affects nitric oxide metabolic process] which results in increased abundance of the compound, in Kidney (PMID 27268782, 38849050)
- [Chlorpyrifos affects nitric oxide metabolic process] which results in increased abundance of the compound, in Spleen (PMID 27268782)
- [Chlorpyrifos affects nitric oxide metabolic process] which results in increased abundance of the compound, in Liver (PMID 27268782)
- [Chlorpyrifos affects nitric oxide metabolic process] which results in increased abundance of the compound, in Brain Stem (PMID 38042398)
- [[Chlorpyrifos co-treated with carbendazim] affects nitric oxide metabolic process] which results in increased abundance of the compound, in Liver (PMID 27268782)
- [[Chlorpyrifos co-treated with carbendazim] affects nitric oxide metabolic process] which results in increased abundance of the compound, in Kidney (PMID 27268782)
- [[Chlorpyrifos co-treated with carbendazim] affects nitric oxide metabolic process] which results in increased abundance of the compound, in Spleen (PMID 27268782)
- [chlorpyrifos-methyl affects nitric oxide metabolic process] which results in increased abundance of the compound, in Serum (PMID 34425170)
- Chlorpyrifos promotes the reaction [[cypermethrin affects nitric oxide metabolic process] which results in increased abundance of the compound], in Brain (PMID 32006337)
- Cholecalciferol inhibits the reaction [[Doxorubicin affects nitric oxide metabolic process] which results in increased abundance of the compound], in Kidney (PMID 32812453)
- [Cholesterol, Dietary affects nitric oxide metabolic process] which results in increased abundance of the compound, in Monocytes (PMID 35734936)
- cinnamaldehyde inhibits the reaction [[Trinitrobenzenesulfonic Acid affects nitric oxide metabolic process] which results in increased abundance of the compound], in Colon (PMID 33522063)
- [Cisplatin affects nitric oxide metabolic process] which results in increased abundance of the compound, in Liver (PMID 32860823)
- [Cisplatin affects nitric oxide metabolic process] which results in increased abundance of the compound, in Testis (PMID 33757793)
- [Cisplatin affects nitric oxide metabolic process] which results in increased abundance of the compound, in Liver, Cytosol (PMID 33393703)

Compound: Nitric Oxide (MeSH D009569)
